Epigenome-Wide Analysis of DNA Methylation in Parkinson’s Disease Cortex
Epigenome-Wide Analysis of DNA Methylation in Parkinson’s Disease Cortex. Oliver Kaut, et al. Life (Basel). 2022 Apr;12(4):502. PMC9025601, F3

Pathway analysis. IPA Ingenuity pathway analysis showed an interconnected cohort of hypomethylated genes, previously associated with oxidative stress and TNF-alpha up-regulation (CYP2E1) and p53-like pro-apoptotic activities (TP73). Detoxyf. denotes for detoxification; arrows denote increase; minus sign denotes decrease.

Candidate Homo sapiens genes, from OCR of the figure and alias matching: TP73, CP, CYP2E1, TNF
Candidate Mus musculus genes, from OCR of the figure and alias matching: Cp, Cyp2e1, Tnf
